# SRPX
Type: protein
Organism: Homo sapiens
Identifier: P78539
Protein name: Sushi repeat-containing protein SRPX

Curated causal relations that act on it:
1. TWIST1 (Twist-related protein 1) represses the expression of SRPX by transcriptional regulation (indirect).
  Evidence (PMID 19051271; Homo sapiens, HGC-27 cell): we performed microarray analysis to compare the gene expression profiles in HGC-27 cells, with or without small interfering RNA (siRNA)-mediated depletion of TWIST. Our results showed that NF1, RAP1A, SRPX, RBL2, PFDN4, ILK, F2R, ERBB3, and MYB were up-regulated, whereas AKR1C2, FOS, GDF15, NR2F1, ATM, and CTPS were down-regulated after TWIST depletion
2. TWIST2 (Twist-related protein 2) represses the expression of SRPX by transcriptional regulation (indirect).
  Evidence (PMID 19051271; Homo sapiens, HGC-27 cell): we performed microarray analysis to compare the gene expression profiles in HGC-27 cells, with or without small interfering RNA (siRNA)-mediated depletion of TWIST. Our results showed that NF1, RAP1A, SRPX, RBL2, PFDN4, ILK, F2R, ERBB3, and MYB were up-regulated, whereas AKR1C2, FOS, GDF15, NR2F1, ATM, and CTPS were down-regulated after TWIST depletion